Koduru2022 - Lactococcus lactis subsp. lactis IL1403 (BioModels MODEL2210190010): Pentose phosphate pathway
Organism: Lactococcus lactis
12 reactions and 11 genes.

- ATP + Deoxyribose -> 2 Deoxy D ribose 5 phosphate + ADP + H in the cytoplasm. Deoxyribokinase (EC 2.7.1.15), encoded by COBRAProtein197.
- ATP + D-Gluconate -> 6 Phospho D gluconate + ADP + H in the cytoplasm. gluconokinase (EC 2.7.1.12), encoded by COBRAProtein278.
- 6 Phospho D gluconate + NAD+ -> CO2 + Nicotinamide adenine dinucleotide reduced + D-Ribulose 5-phosphate in the cytoplasm. phosphogluconate dehydrogenase, encoded by COBRAProtein399.
- alpha D Ribose 5 phosphate <-> D-Ribulose 5-phosphate in the cytoplasm. ribose 5 phosphate isomerase (EC 5.3.1.6), encoded by COBRAProtein481.
- ATP + D-Ribose -> ADP + H + alpha D Ribose 5 phosphate in the cytoplasm. ribokinase (EC 2.7.1.15), encoded by COBRAProtein197.
- ATP + alpha D Ribose 5 phosphate <-> AMP + H + 5 Phospho alpha D ribose 1 diphosphate in the cytoplasm. phosphoribosylpyrophosphate synthetase (EC 2.7.6.1), encoded by COBRAProtein450 or COBRAProtein449.
- alpha D Ribose 5 phosphate + D-Xylulose 5-phosphate <-> Glyceraldehyde 3 phosphate + Sedoheptulose 7 phosphate in the cytoplasm. transketolase (EC 2.2.1.1), encoded by COBRAProtein503.
- D Erythrose 4 phosphate + D-Xylulose 5-phosphate <-> D Fructose 6 phosphate + Glyceraldehyde 3 phosphate in the cytoplasm. transketolase (EC 2.2.1.1), encoded by COBRAProtein503.
- Diphosphate + Sedoheptulose 7 phosphate <-> H + Phosphate + Sedoheptulose 1,7-bisphosphate in the cytoplasm. ATP Sedoheptulose 7 phosphate 1 phosphotransferase, encoded by COBRAProtein393.
- Sedoheptulose 1,7-bisphosphate <-> Dihydroxyacetone_phosphate + D Erythrose 4 phosphate in the cytoplasm. Sedoheptulose 1 7 bisphosphate D glyceraldehyde 3 phosphate lyase (EC 4.1.2, 4.1.2.13), encoded by COBRAProtein207.
- 2 Dehydro 3 deoxy D gluconate + ATP -> 2 Dehydro 3 deoxy D gluconate 6 phosphate + ADP + H in the cytoplasm. 2-dehydro-3-deoxygluconokinase (EC 2.7.1.178, 2.7.1.45), encoded by COBRAProtein197 or COBRAProtein610.
- L-Xylulose 5-phosphate <-> L-Ribulose 5-phosphate in the cytoplasm. L ribulose 5 phosphate 3 epimerase (EC 5.-.-.-, 5.1.3.22), encoded by COBRAProtein237.

Genes: COBRAProtein197, COBRAProtein278, COBRAProtein450, COBRAProtein449, COBRAProtein481, COBRAProtein503, COBRAProtein399, COBRAProtein610, COBRAProtein237, COBRAProtein207, COBRAProtein393